# GCSH
Organism: Homo sapiens
Identifier: P23434
Protein name: Glycine cleavage system H protein, mitochondrial

Regulation collected from pathway and interaction resources:
- MYC (Myc proto-oncogene protein) activates GCSH [SPIKE; PMID 17093053]
- Binding partners, no direction known: ING5 [HPRD, SPIKE; PMID 16169070]; NMI [HPRD, HuRI, IntAct, SPIKE; PMID 16189514, 32296183]; ZBTB16 [HPRD, SPIKE; PMID 16169070]

Intercellular roles and location: intracellular, receptor